Reaction catalysed:
- (S)-2,3-epoxysqualene = parkeol
Rhea reactions: (S)-2,3-epoxysqualene = parkeol (RHEA:31851)

Swiss-Prot proteins (1 in 1 organisms):
- Oryza sativa subsp. japonica (Rice): Os11g0189600 (H2KWF1)

This is EC 5.4.99.47, parkeol synthase.
Class: Isomerases (EC 5.-.-.-) > Intramolecular transferases (EC 5.4.-.-) > Transferring other groups (EC 5.4.99.-)
Comments:
- The enzyme from rice (Oryza sativa) produces parkeol as a single product.
